Organism: Bordetella petrii (strain ATCC BAA-461 / DSM 12804 / CCUG 43448 / CIP 107267 / Se-1111R)

Sub-pathway: L-histidine from 5-phospho-alpha-D-ribose 1-diphosphate
Step 1 of 9: ATP phosphoribosyltransferase regulatory subunit, gene hisZ (Bpet2030), UniProt A9IK79
  Location: Cytoplasm
  Function: Required for the first step of histidine biosynthesis. May allow the feedback regulation of ATP phosphoribosyltransferase activity by histidine.
  Evidence for the pathway: by sequence model
Step 3 of 9: Phosphoribosyl-AMP cyclohydrolase, gene hisI (Bpet0132), UniProt A9HWB8, EC 3.5.4.19
  1-(5-phospho-beta-D-ribosyl)-5'-AMP + H2O = 1-(5-phospho-beta-D-ribosyl)-5-[(5-phospho-beta-D-ribosylamino)methylideneamino]imidazole-4-carboxamide [RHEA:20049]
  Cofactors: Mg(2+), Zn(2+)
  Location: Cytoplasm
  Evidence for the pathway: by sequence model
Step 4 of 9: 1-(5-phosphoribosyl)-5-[(5-phosphoribosylamino)methylideneamino] imidazole-4-carboxamide isomerase, gene hisA (Bpet0134), UniProt A9HWC3, EC 5.3.1.16
  1-(5-phospho-beta-D-ribosyl)-5-[(5-phospho-beta-D-ribosylamino)methylideneamino]imidazole-4-carboxamide = 5-[(5-phospho-1-deoxy-D-ribulos-1-ylimino)methylamino]-1-(5-phospho-beta-D-ribosyl)imidazole-4-carboxamide [RHEA:15469]
  Location: Cytoplasm
  Evidence for the pathway: by sequence model
Step 6 of 9: Imidazoleglycerol-phosphate dehydratase, gene hisB (Bpet0136), UniProt A9HWC8, EC 4.2.1.19
  D-erythro-1-(imidazol-4-yl)glycerol 3-phosphate = 3-(imidazol-4-yl)-2-oxopropyl phosphate + H2O [RHEA:11040]
  Location: Cytoplasm
  Evidence for the pathway: by sequence model

Pathway: L-histidine biosynthesis (amino-acid biosynthesis) in Bordetella petrii (strain ATCC BAA-461 / DSM 12804 / CCUG 43448 / CIP 107267 / Se-1111R).
